crofelemer
Mus musculus, Comparative Toxicogenomics Database, MeSH C546704

Crofelemer results in decreased activity of protein:
- Cftr (PMID 15517342)
